Pathway figure: Simple model illustrating the roles of NO and H2S in regulating seed dormancy and germination
Paper: Integration of NO and H2S signaling in higher plants. Francisco J. Corpas, et al. Plant Commun. 2026 Mar 09;7(3). PMC12983283, F4

Caption: Simple model illustrating the roles of NO and H2S in regulating seed dormancy and germination.NO promotes germination by antagonizing abscisic acid (ABA) signaling and enhancing gibberellin (GA) activity. The binding of ABA to its receptors PYRABACTIN RESISTANCE 1/PYR1-LIKE/REGULATORY COMPONENTS (PYR/PYL/RCAR) leads to inhibition of type 2C protein phosphatases (PP2Cs) by activating sucrose nonfermenting 1 (SNF1)-related protein kinase 2 (SnRK2). This signaling cascade stimulates the basic leucine zipper TF ABSCISIC ACID INSENSITIVE 5 (ABI5), which helps maintain seed dormancy. Group VII ethylene response factors (ERF-VIIs) have been shown to regulate crosstalk between NO and ABA by modulating ABI5 expression (Gibbs et al., 2015; Albertos et al., 2015; Wang et al., 2015a). NO can mediate the nitration of PYR receptors, leading to inactivation of ABA signaling and thereby promoting seed germination (Castillo et al., 2015). Additionally, ABI5 can undergo S-nitrosation, which promotes its degradation and consequently relieves dormancy (Albertos et al., 2015; Mata-Pérez et al., 2025). Furthermore, the TF ABI4, another positive regulator of dormancy within the ABA pathway, can be persulfidated by H2S, which increases its stability and prevents degradation, potentially delaying germination (Zhou et al., 2021a). During seed dormancy, ABA promotes the interaction between PYL receptors and MYB30 to repress the transcriptional activity of MYB30, thereby preventing expression of CYP707A2, which encodes a protein with ABA 8′-hydroxylase activity. After germination, increased NO levels lead to S-nitrosation of MYB30, enhancing its transcriptional activity by disrupting its interaction with PYLs. This shift promotes CYP707A2 expression and activity, reducing ABA content and facilitating seed germination (Zhao et al., 2024)
